Metipranolol Action Pathway
Source: PathBank, through Pathway Commons. Organism: Homo sapiens.
Pathway Commons derived these pairs by rule from the database's reactions. Any PMIDs belong to those reactions, and may not test the pair.

Network:
Each of ABCC8, ABCC9, KCNA5, KCND3, KCNE1, KCNE2, KCNH2, KCNIP2, KCNJ11, KCNJ2, KCNJ3, KCNJ4, KCNJ5, KCNJ8, KCNK1, KCNQ1 catalyses a step that precedes the step catalysed by ATP1A1, ATP1A2, ATP1A3, ATP1A4, ATP1B1, ATP1B2, ATP1B3, FXYD2 [PMID 2430951, 2477373, 2559024, 2838329, 8798450, 8918259 and 64 more]; HCN4.
Each of ALG10B, SNTA1, SNTB1, SNTB2 catalyses a step that precedes the step catalysed by ATP1A1, ATP1A2, ATP1A3, ATP1A4, ATP1B1, ATP1B2, ATP1B3, FXYD2, HCN4.
Each of ATP1A1, ATP1A2, ATP1A3, ATP1A4, ATP1B1, ATP1B2, ATP1B3, FXYD2 catalyses a step that precedes the step catalysed by ABCC8, ABCC9, KCNA5, KCND3, KCNE1, KCNE2, KCNH2, KCNIP2, KCNJ11, KCNJ2, KCNJ3, KCNJ4, KCNJ5, KCNJ8, KCNK1, KCNQ1 [PMID 2430951, 2477373, 2559024, 2838329, 8798450, 8918259 and 64 more]; ALG10B, SNTA1, SNTB1, SNTB2; DLG1, SCN5A, SCNN1A, SCNN1B, SCNN1D, SCNN1G [PMID 1309946, 1325650, 2430951, 2477373, 2559024, 2838329 and 51 more]; SLC8A1 [PMID 1374913, 2430951, 2477373, 2559024, 2838329, 8021246 and 12 more].
Each of CACNA1C, CACNA2D2, CACNB1, TRPV5 catalyses a step that precedes the step catalysed by RYR2; SLC8A1 [PMID 1309948, 1374913, 2457808, 2844759, 5961668, 6218823 and 54 more].
Each of CACNA1G, CACNA1H catalyses a step that precedes the step catalysed by RYR2, SLC8A1.
Each of DLG1, SCN5A, SCNN1A, SCNN1B, SCNN1D, SCNN1G catalyses a step that precedes the step catalysed by ATP1A1, ATP1A2, ATP1A3, ATP1A4, ATP1B1, ATP1B2, ATP1B3, FXYD2 [PMID 1309946, 1325650, 2430951, 2477373, 2559024, 2838329 and 51 more]; HCN4.
HCN4 catalyses a step that precedes the step catalysed by ABCC8, ALG10B, DLG1, KCNA5, KCND3, KCNE1, KCNE2, KCNH2, KCNIP2, KCNJ2, KCNJ3, KCNJ4, KCNJ5, KCNJ8, KCNK1, KCNQ1, SCN5A, SCNN1A, SCNN1B, SCNN1D, SCNN1G, SLC8A1, SNTA1, SNTB1, SNTB2; ABCC9, KCNJ11 [PMID 9023774, 9230439, 9452476, 9831708, 10025409, 10219239 and 55 more].
SLC8A1 catalyses a step that precedes the step catalysed by ATP1A1, ATP1A2, ATP1A3, ATP1A4, ATP1B1, ATP1B2, ATP1B3, FXYD2 [PMID 1374913, 2430951, 2477373, 2559024, 2838329, 8021246 and 12 more]; CACNA1C, CACNA2D2, CACNB1, TRPV5 [PMID 1309948, 1374913, 2457808, 2844759, 5961668, 6218823 and 54 more]; CACNA1G, CACNA1H, HCN4.
Each of ABCC8, ABCC9, KCNA5, KCND3, KCNE1, KCNE2, KCNH2, KCNIP2, KCNJ11, KCNJ2, KCNJ3, KCNJ4, KCNJ5, KCNJ8, KCNK1, KCNQ1 controls transport of the chemical potassium(1+) [PMID 9023774, 9230439, 9452476, 9831708, 10025409, 10219239 and 51 more].
Each of ALG10B, DLG1 controls transport of the chemical potassium(1+).
Each of ATP1A1, ATP1A2, ATP1A3, ATP1A4, ATP1B1, ATP1B2, ATP1B3 controls transport of the chemical sodium(1+) [PMID 2430951, 2477373, 2559024, 2838329, 8798450, 8918259 and 7 more]; potassium(1+) [PMID 2430951, 2477373, 2559024, 2838329, 8798450, 8833915 and 10 more].
Each of CACNA1C, CACNA2D2 controls transport of the chemical calcium(2+) [PMID 1309948, 2457808, 2844759, 5961668, 6218823, 7641683 and 63 more].
Each of CACNA1G, CACNA1H controls transport of the chemical calcium(2+).
Each of CACNB1, TRPV5 controls transport of the chemical calcium(2+) [PMID 1309948, 2457808, 2844759, 5961668, 6218823, 8107964 and 49 more].
FXYD2 controls transport of the chemical potassium(1+), sodium(1+) [PMID 2430951, 2477373, 2559024, 2838329, 8798450, 8918259 and 7 more].
HCN4 controls transport of the chemical sodium(1+); potassium(1+) [PMID 9023774, 9230439, 9452476, 9831708, 10025409, 10219239 and 51 more].
RYR2 controls transport of the chemical calcium(2+) [PMID 2298749, 2321095, 2536303, 7588753, 8809036, 9395096 and 10 more].
Each of SCN5A, SCNN1A, SCNN1B, SCNN1D, SCNN1G controls transport of the chemical sodium(1+) [PMID 1309946, 1325650, 7720699, 8626462, 8987816, 9037075 and 38 more].
SLC8A1 controls transport of the chemical calcium(2+), sodium(1+) [PMID 1374913, 8021246, 12406570, 20298697, 26421717].
Each of SNTA1, SNTB1, SNTB2 controls transport of the chemical sodium(1+).
Found in complexes with one another: ATP1A1, ATP1A2, ATP1A3, ATP1A4, ATP1B1, ATP1B2, ATP1B3, FXYD2 [PMID 14681455, 18075585, 19542013, 21228272, 25772291, 35803952 and 1 more].
Found in complexes with one another: ABCC8, ABCC9, KCNJ11, KCNJ8 [PMID 9182806, 9382894, 9488482, 9831708, 10194514, 14681455 and 6 more].
Found in complexes with one another: SCN5A, SNTA1, SNTB1, SNTB2 [PMID 14681455, 19899002, 29068540].
Found in complexes with one another: ALG10B, KCNE2, KCNH2 [PMID 10219239, 14681455].
Found in complexes with one another: CACNA1C, CACNA2D2, CACNB1.
Found in complexes with one another: CACNA1G, CACNA1H.
Found in complexes with one another: DLG1, KCNA5.
Found in complexes with one another: KCND3, KCNIP2.
Found in complexes with one another: KCNE1, KCNQ1 [PMID 12623297, 14681455, 20974964, 25037568].
Found in complexes with one another: KCNJ2, KCNJ4.
Found in complexes with one another: KCNJ3, KCNJ5 [PMID 9478984, 9765280, 14681455].
Found in complexes with one another: TPM1, TPM2.

Genes (45): ABCC8, ABCC9, ALG10B, ATP1A1, ATP1A2, ATP1A3, ATP1A4, ATP1B1, ATP1B2, ATP1B3, CACNA1C, CACNA1G, CACNA1H, CACNA2D2, CACNB1, DLG1, FXYD2, HCN4, KCNA5, KCND3, KCNE1, KCNE2, KCNH2, KCNIP2, KCNJ11, KCNJ2, KCNJ3, KCNJ4, KCNJ5, KCNJ8, KCNK1, KCNQ1, RYR2, SCN5A, SCNN1A, SCNN1B, SCNN1D, SCNN1G, SLC8A1, SNTA1, SNTB1, SNTB2, TPM1, TPM2, TRPV5
Small molecules (3): calcium(2+); potassium(1+); sodium(1+)